Pathway figure: Xeroderma Pigmentosum C: A Valuable Tool to Decipher the Signaling Pathways in Skin Cancers
Paper: Xeroderma Pigmentosum C: A Valuable Tool to Decipher the Signaling Pathways in Skin Cancers. A. Nasrallah, et al. Oxid Med Cell Longev. 2021;2021:6689403. PMC8495593, F1
Possible Homo sapiens genes, matched automatically to the figure's text: SHH, SMO, CTNNB1, LRP6

Caption: Development of NMSCs due to the dysregulation of Wnt, HH, p53, and COX-2 signaling pathways in keratinocytes triggered by UVB radiation. UVB radiation can cause alterations in PTCH1, SMO, and SUFO in the HH pathway and p53 and β-catenin in Wnt pathway that will eventually drive constitutive expression of downstream effectors which are GLI1, β-catenin, and COX-2 favoring the overexpression of target genes (protooncogenes) like N-MYC leading to uncontrolled cell growth, survival, angiogenesis, and migration and invasion required for NMSCs (BCC, SCCs). “Created with http://BioRender.com/.”
